# ArgR regulon

Organism: Rhodococcus opacus B4
Source: RegPrecise 3
Regulator type: Transcription factor
Regulation mode: repressor (activator)
Size: 8 genes in 1 operons
Method: comparative genomics reconstruction; positions are relative to the first gene's start codon

Regulated operons:
- argC-argJ-argB-argD-argF-argR-argG-argH. Site: CTTGCATGATGATGCATA at -27 (score 6). Genes: argC (ROP_06870): N-acetyl-gamma-glutamyl-phosphate reductase (EC 1.2.1.38); argJ (ROP_06860): Glutamate N-acetyltransferase (EC 2.3.1.35) / N-acetylglutamate synthase (EC 2.3.1.1); argB (ROP_06850): Acetylglutamate kinase (EC 2.7.2.8); argD (ROP_06840): Acetylornithine aminotransferase (EC 2.6.1.11); argF (ROP_06830): Ornithine carbamoyltransferase (EC 2.1.3.3); argR (ROP_06820): Arginine metabolism transcriptional regulator ArgR, ArgR family; argG (ROP_06810): Argininosuccinate synthase (EC 6.3.4.5); argH (ROP_06800): Argininosuccinate lyase (EC 4.3.2.1).

Biological process: Arginine biosynthesis
Effector: Arginine
Regulator family: ArgR
Regulator locus tag: ROP_06820
Regulog: ArgR - Nocardiaceae
